Reaction: Carboxyifosfamide = Aldoifosfamide
Not balanced or not checked.

The same reaction in each source database:
- KEGG: Aldoifosfamide <=> Carboxyifosfamide
- ModelSEED: Aldoifosfamide = Carboxyifosfamide

Names: R08292

Source identifiers: KEGG R08292, ModelSEED rxn11820
MetaNetX MNXR111847
